Increase, predation leads to Decrease, Population growth rate
Key event relationship 2634, AOP-Wiki
Upstream event: Increase, predation
Downstream event: Decrease, Population growth rate

Part of:
- 5-hydroxytryptamine transporter (5-HTT; SERT) inhibition leading to population decline (AOP 97)